LINC02877 (Homo sapiens): relations recorded in Comparative Toxicogenomics Database

LINC02877 is affected by benzo[a]pyrene [PMID 27901495]; valproic acid [PMID 29154799].